Reaction: sucrose + H2O = D-glucose + beta-D-fructose
Mass and charge balanced.

The same reaction in each source database:
- BiGG: D-Fructose + D-Glucose = H2O H2O + Sucrose C12H22O11
- MetaCyc: sucrose + H2O => beta-D-fructofuranose + D-glucopyranose
- ModelSEED: H2O + Sucrose = D-Glucose + beta-D-Fructose
- VMH: Water + Sucrose => D-glucose + D-Fructose

Names: Sucrose hydrolyzing enzyme; Sucrose hydrolyzing enxyme extracellular; levansucrase; amylosucrase; inulosucrase; oligo-1,6-glucosidase; alpha-glucosidase; beta-fructofuranosidase; sucrose alpha-glucosidase
EC numbers: 2.4.1.10 (levansucrase); 2.4.1.4 (amylosucrase); 2.4.1.9 (inulosucrase); 3.2.1.10 (oligo-1,6-glucosidase); 3.2.1.20 (alpha-glucosidase); 3.2.1.26 (beta-fructofuranosidase); 3.2.1.48 (sucrose alpha-glucosidase)
Source identifiers: BiGG SUCR, BiGG SUCRe, MetaCyc 3.2.1.48-RXN, ModelSEED rxn41127, VMH SUCR, VMH SUCRe
MetaNetX MNXR189862
